Validated nuclear estrogen receptor beta network
Source: NCI Pathway Interaction Database, through Pathway Commons. Organism: Homo sapiens.
The pairs below are inferred automatically from reactions and complexes. Any citations are for those, not for the pair itself.

Relations between its molecules:
- 17beta-estradiol affects C3 [PMID 10960470, 11086226, 12370124, 12466272, 15289156, 15456929 and 15 more]; DDX54 [PMID 23019147]; ESR2 [PMID 9860891, 10964929, 11335189, 11509743, 11583108, 11875334 and 133 more]; NCOA1 [PMID 10964929, 15236964, 15650019, 16489025, 16819505, 17135255 and 18 more]; NCOA2 [PMID 10964929, 15084758, 16739346, 17395694, 17872375, 19838210 and 9 more]; NCOA3 [PMID 16474171, 16739346, 17157789, 17395694, 17872375, 17910454 and 15 more]; NEDD8, UBA3, UBE2M; NR0B1 [PMID 21632026, 29389661, 30165855, 31646340, 32088792, 32622090].
- Each of DDX54, ESR2 controls expression of C3 [PMID 12466272].
- Found in complexes with one another: ESR2, SMARCA4, SMARCB1, SMARCE1, ZNF14 [PMID 8895581, 9584200, 9710619, 9843504, 9845365, 10884406 and 22 more].
- Found in complexes with one another: ESR2, NEDD8, UBA3, UBE2M.
- Found in complexes with one another: DDX54, ESR2.
- Found in complexes with one another: ESR2, NCOA1 [PMID 11867769].
- Found in complexes with one another: ESR2, NCOA2.
- Found in complexes with one another: ESR2, NCOA3.
- Found in complexes with one another: ESR2, NR0B1.
- Found in complexes with one another: ESR2, NR0B2.

Genes (15): C3, DDX54, ESR2, NCOA1, NCOA2, NCOA3, NEDD8, NR0B1, NR0B2, SMARCA4, SMARCB1, SMARCE1, UBA3, UBE2M, ZNF14
Small molecules (1): 17beta-estradiol